Pathway: isopentenyl diphosphate biosynthesis via DXP pathway
Organism: Cereibacter sphaeroides (strain ATCC 17029 / ATH 2.4.9) (Rhodobacter sphaeroides)

Class: Isoprenoid biosynthesis

Sub-pathway: isopentenyl diphosphate from 1-deoxy-D-xylulose 5-phosphate
Step 1 of 6: 1-deoxy-D-xylulose 5-phosphate reductoisomerase, gene dxr (Rsph17029_1366), UniProt A3PJG0, EC 1.1.1.267
  1-deoxy-D-xylulose 5-phosphate + NADPH + H(+) => 2-C-methyl-D-erythritol 4-phosphate + NADP(+) [RHEA:13717]
  Cofactors: Mg(2+), Mn(2+)
  Function: Catalyzes the NADPH-dependent rearrangement and reduction of 1-deoxy-D-xylulose-5-phosphate (DXP) to 2-C-methyl-D-erythritol 4-phosphate (MEP).
  Evidence for the pathway: by sequence model
Step 2 of 6: 2-C-methyl-D-erythritol 4-phosphate cytidylyltransferase, gene ispD (Rsph17029_1459), UniProt A3PJQ3, EC 2.7.7.60
  2-C-methyl-D-erythritol 4-phosphate + CTP + H(+) = 4-CDP-2-C-methyl-D-erythritol + diphosphate [RHEA:13429]
  Function: Catalyzes the formation of 4-diphosphocytidyl-2-C-methyl-D-erythritol from CTP and 2-C-methyl-D-erythritol 4-phosphate (MEP).
  Evidence for the pathway: by sequence model
Step 3 of 6: 4-diphosphocytidyl-2-C-methyl-D-erythritol kinase, gene ispE (Rsph17029_0426), UniProt A3PGS6, EC 2.7.1.148
  4-CDP-2-C-methyl-D-erythritol + ATP = 4-CDP-2-C-methyl-D-erythritol 2-phosphate + ADP + H(+) [RHEA:18437]
  Evidence for the pathway: by sequence model
Step 4 of 6: 2-C-methyl-D-erythritol 2,4-cyclodiphosphate synthase, gene ispF (Rsph17029_1460), UniProt A3PJQ4, EC 4.6.1.12
  4-CDP-2-C-methyl-D-erythritol 2-phosphate = 2-C-methyl-D-erythritol 2,4-cyclic diphosphate + CMP [RHEA:23864]
  Cofactors: a divalent metal cation
  Evidence for the pathway: by sequence model
Step 6 of 6: 4-hydroxy-3-methylbut-2-enyl diphosphate reductase, gene ispH (Rsph17029_0299), UniProt A3PGE9, EC 1.17.7.4
  isopentenyl diphosphate + 2 oxidized [2Fe-2S]-[ferredoxin] + H2O = (2E)-4-hydroxy-3-methylbut-2-enyl diphosphate + 2 reduced [2Fe-2S]-[ferredoxin] + 2 H(+) [RHEA:24488]
  dimethylallyl diphosphate + 2 oxidized [2Fe-2S]-[ferredoxin] + H2O = (2E)-4-hydroxy-3-methylbut-2-enyl diphosphate + 2 reduced [2Fe-2S]-[ferredoxin] + 2 H(+) [RHEA:24825]
  Cofactors: [4Fe-4S] cluster
  Evidence for the pathway: by sequence model
